Glycerophospholipid metabolism in Pongo abelii (Sumatran orangutan) (Pongo pygmaeus abelii)

Class: Membrane lipid metabolism

Member: Cytosolic phospholipase A2, gene PLA2G4A, UniProt Q5R8A5, EC 3.1.1.4, 3.1.1.5
  a 1,2-diacyl-sn-glycero-3-phosphocholine + H2O => a 1-acyl-sn-glycero-3-phosphocholine + a fatty acid + H(+) [RHEA:15801]
  a 1-O-alkyl-2-acyl-sn-glycero-3-phosphocholine + H2O => a 1-O-alkyl-sn-glycero-3-phosphocholine + a fatty acid + H(+) [RHEA:36231]
  a 1-acyl-sn-glycero-3-phosphocholine + H2O => sn-glycerol 3-phosphocholine + a fatty acid + H(+) [RHEA:15177]
  1-hexadecanoyl-2-(5Z,8Z,11Z,14Z-eicosatetraenoyl)-sn-glycero-3-phosphocholine + H2O => 1-hexadecanoyl-sn-glycero-3-phosphocholine + (5Z,8Z,11Z,14Z)-eicosatetraenoate + H(+) [RHEA:40427]
  1,2-di-(5Z,8Z,11Z,14Z-eicosatetraenoyl)-sn-glycero-3-phosphocholine + H2O => 1-(5Z,8Z,11Z,14Z-eicosatetraenoyl)-sn-glycero-3-phosphocholine + (5Z,8Z,11Z,14Z)-eicosatetraenoate + H(+) [RHEA:41075]
  1-octadecanoyl-2-(5Z,8Z,11Z,14Z-eicosatetraenoyl)-sn-glycero-3-phosphocholine + H2O => 1-octadecanoyl-sn-glycero-3-phosphocholine + (5Z,8Z,11Z,14Z)-eicosatetraenoate + H(+) [RHEA:40519]
  1-hexadecanoyl-2-(9Z,12Z-octadecadienoyl)-sn-glycero-3-phosphocholine + H2O => (9Z,12Z)-octadecadienoate + 1-hexadecanoyl-sn-glycero-3-phosphocholine + H(+) [RHEA:40811]
  1-octadecanoyl-2-(9Z,12Z,15Z-octadecatrienoyl)-sn-glycero-3-phosphocholine + H2O => (9Z,12Z,15Z)-octadecatrienoate + 1-octadecanoyl-sn-glycero-3-phosphocholine + H(+) [RHEA:41307]
  1-(5Z,8Z,11Z,14Z-eicosatetraenoyl)-2-hexadecanoyl-sn-glycero-3-phosphocholine + H2O => 1-(5Z,8Z,11Z,14Z-eicosatetraenoyl)-sn-glycero-3-phosphocholine + hexadecanoate + H(+) [RHEA:41071]
  1-O-hexadecyl-2-(5Z,8Z,11Z,14Z)-eicosatetraenoyl-sn-glycero-3-phosphocholine + H2O => 1-O-hexadecyl-sn-glycero-3-phosphocholine + (5Z,8Z,11Z,14Z)-eicosatetraenoate + H(+) [RHEA:41067]
  1,2-di-(9Z-octadecenoyl)-sn-glycero-3-phospho-(1'-sn-glycerol) + H2O => 1-(9Z-octadecenoyl)-sn-glycero-3-phospho-(1'-sn-glycerol) + (9Z)-octadecenoate + H(+) [RHEA:41123]
  1-octadecanoyl-2-(5Z,8Z,11Z,14Z-eicosatetraenoyl)-sn-glycero-3-phosphate + H2O => 1-octadecanoyl-sn-glycero-3-phosphate + (5Z,8Z,11Z,14Z)-eicosatetraenoate + H(+) [RHEA:40451]
  1-hexadecanoyl-sn-glycero-3-phosphocholine + H2O => sn-glycerol 3-phosphocholine + hexadecanoate + H(+) [RHEA:40435]
  2-(prostaglandin E2)-sn-glycero-3-phosphoethanolamine + H2O => sn-glycero-3-phosphoethanolamine + prostaglandin E2 + H(+) [RHEA:53704]
  2-[(15S)-hydroxy-(5Z,8Z,11Z,13E)-eicosatetraenoyl]-sn-glycero-3-phosphocholine + H2O => (15S)-hydroxy-(5Z,8Z,11Z,13E)-eicosatetraenoate + sn-glycerol 3-phosphocholine + H(+) [RHEA:53700]
  2-[(15R)-hydroxy-(5Z,8Z,11Z,13E)-eicosatetraenoyl]-sn-glycero-3-phosphocholine + H2O => (15R)-hydroxy-(5Z,8Z,11Z,13E)-eicosatetraenoate + sn-glycerol 3-phosphocholine + H(+) [RHEA:53696]
  2-(prostaglandin E2)-sn-glycero-3-phosphocholine + H2O => prostaglandin E2 + sn-glycerol 3-phosphocholine + H(+) [RHEA:53692]
  2-[(11R)-hydroxy-(5Z,8Z,12E,14Z)-eicosatetraenoyl]-sn-glycero-3-phosphocholine + H2O => (11R)-hydroxy-(5Z,8Z,12E,14Z)-eicosatetraenoate + sn-glycerol 3-phosphocholine + H(+) [RHEA:53688]
  1-(5Z,8Z,11Z,14Z-eicosatetraenoyl)-2-O-hexadecyl-sn-glycero-3-phosphocholine + H2O => 2-O-hexadecyl-sn-glycero-3-phosphocholine + (5Z,8Z,11Z,14Z)-eicosatetraenoate + H(+) [RHEA:41271]
  1-octadecanoyl-2-(5Z,8Z,11Z,14Z-eicosatetraenoyl)-sn-glycero-3-phosphocholine + glycerol => 1-(5Z,8Z,11Z,14Z-eicosatetraenoyl)-glycerol + 1-octadecanoyl-sn-glycero-3-phosphocholine [RHEA:41099]
  1-octadecanoyl-2-(9Z,12Z,15Z-octadecatrienoyl)-sn-glycero-3-phosphocholine + glycerol => 1-(9Z,12Z,15Z-octadecatrienoyl)-glycerol + 1-octadecanoyl-sn-glycero-3-phosphocholine [RHEA:41087]
  Regulation: Activated by cytosolic calcium, which is necessary for binding to membrane lipids. Activated by phosphorylation in response to mitogenic stimuli.
  Location: Cytoplasm. Golgi apparatus membrane. Nucleus envelope
  Evidence for the pathway: by similarity
